5-triacontenal (cpd24969) in ModelSEED biochemistry

formula C30H58O, charge 0, mass 434.0; SMILES CCCCCCCCCCCCCCCCCCCCCCCC/C=C/CCCC=O; InChIKey LEYKHODFWBTPSN-OCEACIFDSA-N

MetaCyc CPD-7914

Formed in:
- NADP + 1-Triacontanol <=> NADPH + 3 H+ + 5-triacontenal (rxn36145, EC 1.1.1.71)
- NAD + 1-Triacontanol <=> NADH + 3 H+ + 5-triacontenal (rxn36146, EC 1.1.1.71)
Consumed in:
- H2O + NADP + 5-triacontenal => NADPH + melissate (rxn36535, EC 1.2.1.5)
- H2O + NAD + 5-triacontenal => NADH + melissate (rxn36536, EC 1.2.1.5)